Dendritic cells (DC) can either activate adaptive immunity or tolerize T cells depending on their state of maturation
Cancer and the Immune System: Basic Concepts and Targets for Intervention. Drew Pardoll. Semin Oncol. ;42(4):523-538. PMC5595144, F2

Dendritic cells (DC) can either activate adaptive immunity or tolerize T cells depending on their state of maturation. DC progenitors develop from hematopoietic (bone marrow–derived) progenitors under the influence of various cytokines, particularly granulocyte-macrophage colony-stimulating factor (GM-CSF). Under circumstances of microbial infection, specific pathogen-associated molecular patterns (termed PAMPs) engage pattern recognition receptors (PAMPs), leading to release of pro-inflammatory danger signals that induce DC maturation. DC maturation leads to up-regulation of co-stimulatory molecules, MHC and chemokines that result in activation of T cells to effecter cells (right side of figure). In the absence of these “danger signals”, DCs follow a default pathway (left side of figure) in which they become “tolerizing DCs” that present antigen to T cells in the absence of co-stimulatory signals. This represents a steady-state pathway for continuous presentation of self-antigens. The consequence is that these T cells are turned off (anergy), inducing tolerance.

Candidate Homo sapiens genes, from OCR of the figure and alias matching: STAT3, LAG3, CD4, BTLA
